# BLeb glycolipid
KEGG glycan G00040
Also called: (Gal)3 (Glc)1 (GlcNAc)1 (LFuc)2 (Cer)1

## Properties
* Mass: 1144.1 (Cer)
* Composition: (Gal)3 (Glc)1 (GlcNAc)1 (LFuc)2 (Cer)1

## Pathways
* Glycosphingolipid biosynthesis - lacto and neolacto series (map00601)
* Metabolic pathways (map01100)

## Networks
* Blood group carbohydrate antigen biosynthesis (nt06035)

## Classification
* Lipids > SP  Sphingolipids > SP05 Neutral glycosphingolipids > SP0504 Galbeta1-3GlcNAcbeta1-3Galbeta1-4Glc- (Lacto series)
* Blood groups and carbohydrate antigens [br08110.html] > Lewis blood group
* Glycan epitopes [br08111.html]

## Comment
* Same as: C22479

## Cross-references
* CCSD
* GlyTouCan: G22689CV
* LIPIDMAPS: LMSP0504AG00
* JCGGDB: JCGG-STR011255

## References
* Breimer ME et al. Characterization of a human intestinal difucosyl heptaglycosylceramide with a  blood group B determinant and a type 1 carbohydrate chain. J Biol Chem 257:1079-85 (1982) PMID:7054167
